A KEGG organism pathway
Organism: Homo sapiens (human) (Eukaryotes > Animals > Mammals > Primates)

[Interactions and regulation]
  Hydrochloric acid activates PGA5/PGA3/PGA4.

[Genes]
  KCNE3 (10008): potassium voltage-gated channel subfamily E regulatory subunit 3 [K04897]
  CELA3A (10136): chymotrypsin like elastase 3A [K01345; EC 3.4.21.70]
  SLC7A9 (11136): solute carrier family 7 member 9 [K13868]
  SLC16A10 (117247): solute carrier family 16 member 10 [K08187]
  SLC36A4 (120103): solute carrier family 36 member 4 [K14209]
  COL1A1 (1277): collagen type I alpha 1 chain [K06236]
  COL1A2 (1278): collagen type I alpha 2 chain [K06236]
  COL2A1 (1280): collagen type II alpha 1 chain [K06236, K19719]
  COL3A1 (1281): collagen type III alpha 1 chain [K06236, K19720]
  COL4A1 (1282): collagen type IV alpha 1 chain [K06237]
  COL4A2 (1284): collagen type IV alpha 2 chain [K06237]
  COL4A3 (1285): collagen type IV alpha 3 chain [K06237]
  COL4A4 (1286): collagen type IV alpha 4 chain [K06237]
  COL4A5 (1287): collagen type IV alpha 5 chain [K06237]
  COL4A6 (1288): collagen type IV alpha 6 chain [K06237]
  COL5A1 (1289): collagen type V alpha 1 chain [K06236, K19721]
  COL5A2 (1290): collagen type V alpha 2 chain [K06236, K19721]
  COL6A1 (1291): collagen type VI alpha 1 chain [K06238]
  COL6A2 (1292): collagen type VI alpha 2 chain [K06238]
  COL6A3 (1293): collagen type VI alpha 3 chain [K06238]
  COL7A1 (1294): collagen type VII alpha 1 chain [K16628]
  COL8A1 (1295): collagen type VIII alpha 1 chain [K23455]
  COL8A2 (1296): collagen type VIII alpha 2 chain [K23455]
  COL9A1 (1297): collagen type IX alpha 1 chain [K08131]
  COL9A2 (1298): collagen type IX alpha 2 chain [K08131]
  COL9A3 (1299): collagen type IX alpha 3 chain [K08131]
  COL10A1 (1300): collagen type X alpha 1 chain [K19479]
  COL11A1 (1301): collagen type XI alpha 1 chain [K06236, K19721]
  COL11A2 (1302): collagen type XI alpha 2 chain [K06236, K19721]
  COL12A1 (1303): collagen type XII alpha 1 chain [K08132]
  COL13A1 (1305): collagen type XIII alpha 1 chain [K16617]
  COL15A1 (1306): collagen type XV alpha 1 chain [K08135]
  COL16A1 (1307): collagen type XVI alpha 1 chain [K24339]
  COL17A1 (1308): collagen type XVII alpha 1 chain [K07603]
  COL19A1 (1310): collagen type XIX alpha 1 chain [K24340]
  COL6A6 (131873): collagen type VI alpha 6 chain [K06238]
  CPA1 (1357): carboxypeptidase A1 [K08779; EC 3.4.17.1]
  CPA2 (1358): carboxypeptidase A2 [K01298; EC 3.4.17.15]
  CPA3 (1359): carboxypeptidase A3 [K08780; EC 3.4.17.1]
  CPB1 (1360): carboxypeptidase B1 [K01291; EC 3.4.17.2]
  CPB2 (1361): carboxypeptidase B2 [K01300; EC 3.4.17.20]
  COL26A1 (136227): collagen type XXVI alpha 1 chain [K24358]
  CTRB1 (1504): chymotrypsinogen B1 [K01310; EC 3.4.21.1]
  CTRL (1506): chymotrypsin like [K09632; EC 3.4.21.-]
  SLC36A2 (153201): solute carrier family 36 member 2 [K14209]
  COL22A1 (169044): collagen type XXII alpha 1 chain [K16630]
  DPP4 (1803): dipeptidyl peptidase 4 [K01278; EC 3.4.14.5]
  ELN (2006): elastin [K14211]
  SLC36A1 (206358): solute carrier family 36 member 1 [K14209]
  SLC7A8 (23428): solute carrier family 7 member 8 [K13781]
  CELA3B (23436): chymotrypsin like elastase 3B [K01345; EC 3.4.21.70]
  ATP1B4 (23439): ATPase Na+/K+ transporting family member beta 4 [K01540]
  COL24A1 (255631): collagen type XXIV alpha 1 chain [K06236, K19721]
  COL6A5 (256076): collagen type VI alpha 5 chain [K06238]
  SLC36A3 (285641): solute carrier family 36 member 3 [K14209]
  SLC6A19 (340024): solute carrier family 6 member 19 [K05334]
  COL28A1 (340267): collagen type XXVIII alpha 1 chain [K23619]
  KCNJ13 (3769): potassium inwardly rectifying channel subfamily J member 13 [K05006]
  KCNN4 (3783): potassium calcium-activated channel subfamily N member 4 [K04945]
  KCNQ1 (3784): potassium voltage-gated channel subfamily Q member 1 [K04926]
  MEP1A (4224): meprin A subunit alpha [K01395; EC 3.4.24.18]
  MEP1B (4225): meprin A subunit beta [K08606; EC 3.4.24.63]
  MME (4311): membrane metalloendopeptidase [K01389; EC 3.4.24.11]
  CTRB2 (440387): chymotrypsinogen B2 [K01310; EC 3.4.21.1]
  ATP1A1 (476): ATPase Na+/K+ transporting subunit alpha 1 [K01539; EC 7.2.2.13]
  ATP1A2 (477): ATPase Na+/K+ transporting subunit alpha 2 [K01539; EC 7.2.2.13]
  ATP1A3 (478): ATPase Na+/K+ transporting subunit alpha 3 [K01539; EC 7.2.2.13]
  ATP1A4 (480): ATPase Na+/K+ transporting subunit alpha 4 [K01539; EC 7.2.2.13]
  ATP1B1 (481): ATPase Na+/K+ transporting subunit beta 1 [K01540]
  ATP1B2 (482): ATPase Na+/K+ transporting subunit beta 2 [K01540]
  ATP1B3 (483): ATPase Na+/K+ transporting subunit beta 3 [K01540]
  FXYD2 (486): FXYD domain containing ion transport regulator 2 [K01538]
  COL5A3 (50509): collagen type V alpha 3 chain [K06236, K19721]
  CELA2B (51032): chymotrypsin like elastase 2B [K01346; EC 3.4.21.71]
  PGA5 (5222): pepsinogen A5 [K06002; EC 3.4.23.1]
  SLC38A2 (54407): solute carrier family 38 member 2 [K14207]
  PRCP (5547): prolylcarboxypeptidase [K01285; EC 3.4.16.2]
  PRSS1 (5644): serine protease 1 [K01312; EC 3.4.21.4]
  PRSS2 (5645): serine protease 2 [K01312; EC 3.4.21.4]
  PRSS3 (5646): serine protease 3 [K01312; EC 3.4.21.4]
  COL20A1 (57642): collagen type XX alpha 1 chain [K24357]
  ACE2 (59272): angiotensin converting enzyme 2 [K09708; EC 3.4.17.23]
  CELA2A (63036): chymotrypsin like elastase 2A [K01346; EC 3.4.21.71]
  PGA3 (643834): pepsinogen A3 [K06002; EC 3.4.23.1]
  PGA4 (643847): pepsinogen A4 [K06002; EC 3.4.23.1]
  SLC1A1 (6505): solute carrier family 1 member 1 [K05612]
  SLC1A5 (6510): solute carrier family 1 member 5 [K05616]
  SLC3A1 (6519): solute carrier family 3 member 1 [K14210]
  SLC3A2 (6520): solute carrier family 3 member 2 [K06519]
  SLC8A2 (6543): solute carrier family 8 member A2 [K05849]
  SLC8A1 (6546): solute carrier family 8 member A1 [K05849]
  SLC8A3 (6547): solute carrier family 8 member A3 [K05849]
  SLC9A3 (6550): solute carrier family 9 member A3 [K12040]
  SLC15A1 (6564): solute carrier family 15 member 1 [K14206]
  COL14A1 (7373): collagen type XIV alpha 1 chain [K08133]
  XPNPEP2 (7512): X-prolyl aminopeptidase 2 [K14208; EC 3.4.11.9]
  COL18A1 (80781): collagen type XVIII alpha 1 chain [K06823]
  COL21A1 (81578): collagen type XXI alpha 1 chain [K16629]
  COL25A1 (84570): collagen type XXV alpha 1 chain [K24356]
  COL27A1 (85301): collagen type XXVII alpha 1 chain [K06236, K19721]
  KCNK5 (8645): potassium two pore domain channel subfamily K member 5 [K04916]
  SLC7A7 (9056): solute carrier family 7 member 7 [K13867]
  COL23A1 (91522): collagen type XXIII alpha 1 chain [K24355]

[Compounds on the reference map, across all species]
CO2; Ammonia; L-Glutamate; Acetate; Glycine; L-Alanine; L-Lysine; L-Aspartate; L-Arginine; L-Glutamine; L-Serine; L-Methionine; Calcium cation; L-Tryptophan; L-Phenylalanine; H+; L-Tyrosine; L-Cysteine; beta-Alanine; L-Leucine; Putrescine; L-Histidine; Phenol; L-Proline; L-Asparagine; Propanoate; L-Valine; L-Threonine; Potassium cation; Butanoic acid; Hydrogen; Histamine; L-Isoleucine; Indole; Tyramine; L-Cystine; Hydrochloric acid; Sodium cation; Methane; 4-Cresol; Cadaverine; Piperidine; 2-Methylpropanoate; Branched chain fatty acid; 3-Methylbutanoic acid; L-Pyrrolysine; 2-Methylbutyrate

This pathway is Protein digestion and absorption - Homo sapiens (human).
KEGG pathway hsa04974
Class: Organismal Systems > Digestive system

Protein is a dietary component essential for nutritional homeostasis in humans. Normally, ingested protein undergoes a complex series of degradative processes following the action of gastric, pancreatic and small intestinal enzymes. The result of this proteolytic activity is a mixture of amino acids and small peptides. Amino acids (AAs) are transported into the enterocyte (intestinal epithelial cell) by a variety of AA transporters that are specific for cationic (basic) AA, neutral AA, and anionic (acidic) AA. Small peptides are absorbed into enterocytes by the PEPT1 transporter. Inside enterocytes peptides are hydrolyzed, and the resulting amino acids are released together with those absorbed by AA transporters into blood via multiple, basolateral, AA transporters. Hydrolysis-resistant peptides, however, are transported out of the cells by a basolateral peptide transporter that has not been identified molecularly.

[Drugs]
  Ulinastatin (JP18); Alogliptin benzoate (JAN/USAN); Denagliptin tosylate (USAN); Sitagliptin phosphate (USAN); Vildagliptin (JAN/USAN/INN); Racecadotril (INN); Sitagliptin (USAN/INN); Teneligliptin (INN); Carmegliptin (USAN/INN); Saxagliptin (USAN/INN); Carmegliptin dihydrochloride (USAN); Dutogliptin (USAN); Dutogliptin tartrate (USAN); Linagliptin (JAN/USAN/INN); Gosogliptin (USAN/INN); Saxagliptin hydrate (JAN); Teneligliptin hydrobromide hydrate (JAN); Anagliptin (JAN/INN); Trelagliptin (USAN); Trelagliptin succinate (JAN/USAN); Saxagliptin hydrochloride; Omarigliptin (JAN/USAN/INN); Gemigliptin (INN); Evogliptin (INN); Teneligliptin hydrobromide (JAN); Sitagliptin phosphate (JAN); Beremagene geperpavec (USAN/INN); Linagliptin hydrate (JAN); Sitagliptin hydrochloride; Prademagene zamikeracel (INN)

[Related pathways]
  Alanine, aspartate and glutamate metabolism; Tight junction; Gastric acid secretion; Pancreatic secretion

[References]
  Broer S. Amino acid transport across mammalian intestinal and renal epithelia. Physiol Rev 88:249-86 (2008) doi:10.1152/physrev.00018.2006
  Palacin M et al. The genetics of heteromeric amino acid transporters. Physiology (Bethesda) 20:112-24 (2005) doi:10.1152/physiol.00051.2004
  Goodman BE. Insights into digestion and absorption of major nutrients in humans. Adv Physiol Educ 34:44-53 (2010) doi:10.1152/advan.00094.2009
  Wagner CA et al. Function and structure of heterodimeric amino acid transporters. Am J Physiol Cell Physiol 281:C1077-93 (2001) doi:10.1152/ajpcell.2001.281.4.C1077
  Broer S. Apical transporters for neutral amino acids: physiology and pathophysiology. Physiology (Bethesda) 23:95-103 (2008) doi:10.1152/physiol.00045.2007
  Wu G. Intestinal mucosal amino acid catabolism. J Nutr 128:1249-52 (1998) PMID:9687539
  Daniel H. Molecular and integrative physiology of intestinal peptide transport. Annu Rev Physiol 66:361-84 (2004) doi:10.1146/annurev.physiol.66.032102.144149
  Rubio-Aliaga I and Daniel H. Mammalian peptide transporters as targets for drug delivery. Trends Pharmacol Sci 23:434-40 (2002) doi:10.1016/S0165-6147(02)02072-2
  Bai JP. Distribution of brush-border membrane peptidases along the rat intestine. Pharm Res 11:897-900 (1994) PMID:7937532
  Guarner F and Malagelada JR. Gut flora in health and disease. Lancet 361:512-9 (2003) doi:10.1016/S0140-6736(03)12489-0
  Smith EA and Macfarlane GT. Dissimilatory amino Acid metabolism in human colonic bacteria. Anaerobe 3:327-37 (1997) doi:10.1006/anae.1997.0121
  Schepers E et al. The gut: the forgotten organ in uremia? Blood Purif 29:130-6 (2010) doi:10.1159/000245639
  John H.Cummings. The large intestine in nutrition and disease Institut Danone
  Heitzmann D and Warth R. Physiology and pathophysiology of potassium channels in gastrointestinal epithelia. Physiol Rev 88:1119-82 (2008) doi:10.1152/physrev.00020.2007
